Curated chemical-gene interactions, Comparative Toxicogenomics Database
Organism: Rattus norvegicus

The compound results in increased expression of mRNA:
- Casp3, Il1b, Tgfb1, Tnf (PMID 26562095)
- Gja1, Nes, Vim (PMID 32081053)
- Si, Slc2a2, Slc5a1 (PMID 10222385)
- Mlkl, Ripk3 (PMID 30974099)
- Muc5ac (PMID 29215731)
- Pklr (PMID 2193023)

The compound results in increased expression of protein:
- Myc, Nlrp3, Tlr4 (PMID 36690085)
- Bax, Ripk3 (PMID 30974099)
- Hmox1, Mb (PMID 27329933)
- Muc5ac (PMID 29215731)
- Tnf (PMID 26562095)

The compound results in increased cleavage of protein:
- Casp1, Gsdmd, Il1b (PMID 36690085)

The compound results in decreased activity of protein:
- Alad, Cat (PMID 19484701)

The compound results in decreased expression of protein:
- Bcl2 (PMID 34409680)
- Pparg (PMID 16820301)

The compound affects the expression of mRNA:
- Mbp, Nefh (PMID 22954530)

The compound affects the expression of protein:
- Adora1 (PMID 10677590)

The compound results in increased secretion of protein:
- Ckm (PMID 36690085)

The compound results in increased activity of protein:
- Hmox1 (PMID 30974099)

Interactions in context:
- AGT protein results in increased abundance of the compound (PMID 15741261)
- Carvedilol inhibits the reaction [AGT protein results in increased abundance of the compound] (PMID 15741261)
- Losartan inhibits the reaction [AGT protein results in increased abundance of the compound] (PMID 15741261)
- diphenyldiselenide inhibits the reaction [the compound results in decreased activity of ALAD protein] (PMID 19484701)
- AQP3 protein results in increased uptake of the compound (PMID 9733774)
- AQP7 protein results in increased transport of the compound (PMID 9252401)
- AQP7 protein results in increased uptake of the compound (PMID 19585522)
- AQP9 protein results in increased transport of the compound (PMID 10205677)
- AQP9 protein results in increased uptake of the compound (PMID 22114114, 9733774)
- [Estradiol results in decreased expression of AQP9 mRNA] which results in decreased uptake of the compound (PMID 22114114)
- 7-hydroxycoumarin inhibits the reaction [the compound results in increased expression of BAX protein] (PMID 34409680)
- bisphenol A diglycidyl ether inhibits the reaction [7-hydroxycoumarin inhibits the reaction [the compound results in increased expression of BAX protein]] (PMID 34409680)
- diacerein inhibits the reaction [the compound results in increased expression of BAX protein] (PMID 30974099)
- 7-hydroxycoumarin inhibits the reaction [the compound results in decreased expression of BCL2 protein] (PMID 34409680)
- bisphenol A diglycidyl ether inhibits the reaction [7-hydroxycoumarin inhibits the reaction [the compound results in decreased expression of BCL2 protein]] (PMID 34409680)
- Pentoxifylline inhibits the reaction [the compound results in increased cleavage of CASP1 protein] (PMID 36690085)
- Thiamine inhibits the reaction [the compound results in increased cleavage of CASP1 protein] (PMID 36690085)
- Carnitine inhibits the reaction [Iohexol promotes the reaction [the compound results in increased expression of CASP3 mRNA]] (PMID 26562095)
- Iohexol promotes the reaction [the compound results in increased expression of CASP3 mRNA] (PMID 26562095)
- diacerein inhibits the reaction [the compound results in decreased activity of CAT protein] (PMID 30974099)
- diphenyldiselenide inhibits the reaction [the compound results in decreased activity of CAT protein] (PMID 19484701)
- Pentoxifylline inhibits the reaction [the compound results in increased secretion of CKM protein] (PMID 36690085)
- Thiamine inhibits the reaction [the compound results in increased secretion of CKM protein] (PMID 36690085)
- beta-amyrin inhibits the reaction [the compound results in increased expression of GJA1 mRNA] (PMID 32081053)
- 1-butyrylglycerol promotes the reaction [[GK protein results in increased metabolism of the compound] which results in increased chemical synthesis of alpha-glycerophosphoric acid] (PMID 9606984)
- [GK protein results in increased metabolism of the compound] which results in increased chemical synthesis of alpha-glycerophosphoric acid (PMID 9606984)
- monoacetin promotes the reaction [[GK protein results in increased metabolism of the compound] which results in increased chemical synthesis of alpha-glycerophosphoric acid] (PMID 9606984)
- Pentoxifylline inhibits the reaction [the compound results in increased cleavage of GSDMD protein] (PMID 36690085)
- Thiamine inhibits the reaction [the compound results in increased cleavage of GSDMD protein] (PMID 36690085)
- diacerein inhibits the reaction [the compound results in increased activity of HMOX1 protein] (PMID 30974099)
- Carnitine inhibits the reaction [Iohexol promotes the reaction [the compound results in increased expression of IL1B mRNA]] (PMID 26562095)
- Iohexol promotes the reaction [the compound results in increased expression of IL1B mRNA] (PMID 26562095)
- Pentoxifylline inhibits the reaction [the compound results in increased cleavage of IL1B protein] (PMID 36690085)
- Thiamine inhibits the reaction [the compound results in increased cleavage of IL1B protein] (PMID 36690085)
- MGLL protein results in increased chemical synthesis of the compound (PMID 19515121)
- Nitroglycerin promotes the reaction [MGLL protein results in increased chemical synthesis of the compound] (PMID 19515121)
- Pentoxifylline inhibits the reaction [the compound results in increased expression of MYC protein] (PMID 36690085)
- Thiamine inhibits the reaction [the compound results in increased expression of MYC protein] (PMID 36690085)
- beta-amyrin inhibits the reaction [the compound results in increased expression of NES mRNA] (PMID 32081053)
- Pentoxifylline inhibits the reaction [the compound results in increased expression of NLRP3 protein] (PMID 36690085)
- Thiamine inhibits the reaction [the compound results in increased expression of NLRP3 protein] (PMID 36690085)
- the compound inhibits the reaction [Cyclic AMP results in increased activity of OAT protein] (PMID 2827574)
- ciglitazone inhibits the reaction [the compound results in decreased expression of PPARG protein] (PMID 16820301)
- diacerein inhibits the reaction [the compound results in increased expression of RIPK3 protein] (PMID 30974099)
- Carnitine inhibits the reaction [Iohexol promotes the reaction [the compound results in increased expression of TGFB1 mRNA]] (PMID 26562095)
- Iohexol promotes the reaction [the compound results in increased expression of TGFB1 mRNA] (PMID 26562095)
- Pentoxifylline inhibits the reaction [the compound results in increased expression of TLR4 protein] (PMID 36690085)
- Thiamine inhibits the reaction [the compound results in increased expression of TLR4 protein] (PMID 36690085)
- Carnitine inhibits the reaction [Iohexol promotes the reaction [the compound results in increased expression of TNF mRNA]] (PMID 26562095)
- Carnitine inhibits the reaction [Iohexol promotes the reaction [the compound results in increased expression of TNF protein]] (PMID 26562095)
- diacerein inhibits the reaction [the compound results in increased expression of TNF protein] (PMID 30974099)
- Iohexol promotes the reaction [the compound results in increased expression of TNF mRNA] (PMID 26562095)
- Iohexol promotes the reaction [the compound results in increased expression of TNF protein] (PMID 26562095)
- Pentoxifylline inhibits the reaction [the compound results in increased expression of TNF protein] (PMID 36690085)
- Thiamine inhibits the reaction [the compound results in increased expression of TNF protein] (PMID 36690085)
- beta-amyrin inhibits the reaction [the compound results in increased expression of VIM mRNA] (PMID 32081053)

Effects on cell and tissue processes:
- the compound results in decreased antioxidant activity, in Kidney (PMID 36690085)
- Pentoxifylline inhibits the reaction [the compound results in decreased antioxidant activity], in Kidney (PMID 36690085)
- Thiamine inhibits the reaction [the compound results in decreased antioxidant activity], in Kidney (PMID 36690085)
- bisphenol A diglycidyl ether inhibits the reaction [stevioside inhibits the reaction [[the compound results in increased apoptotic process] which results in decreased expression of BCL2 protein]], in Kidney (PMID 32737941)
- bisphenol A diglycidyl ether inhibits the reaction [stevioside inhibits the reaction [[the compound results in increased apoptotic process] which results in increased expression of BAX protein]], in Kidney (PMID 32737941)
- the compound results in increased apoptotic process, in Kidney (PMID 32737941)
- [the compound results in increased apoptotic process] which results in decreased expression of BCL2 protein, in Kidney (PMID 32737941)
- [the compound results in increased apoptotic process] which results in increased expression of BAX protein, in Kidney (PMID 32737941)
- stevioside inhibits the reaction [[the compound results in increased apoptotic process] which results in decreased expression of BCL2 protein], in Kidney (PMID 32737941)
- stevioside inhibits the reaction [[the compound results in increased apoptotic process] which results in increased expression of BAX protein], in Kidney (PMID 32737941)
- diacerein inhibits the reaction [the compound results in increased cellular response to DNA damage stimulus], in Kidney (PMID 30974099)
- the compound results in increased cellular response to DNA damage stimulus, in Kidney (PMID 30974099)
- bisphenol A diglycidyl ether inhibits the reaction [stevioside inhibits the reaction [the compound results in increased creatine kinase activity]], in Serum (PMID 32737941)
- the compound results in increased creatine kinase activity, in Serum (PMID 32737941)
- stevioside inhibits the reaction [the compound results in increased creatine kinase activity], in Serum (PMID 32737941)
- 7-hydroxycoumarin inhibits the reaction [[the compound affects creatinine metabolic process] which results in increased abundance of Creatinine], in Serum (PMID 34409680)
- beta-amyrin inhibits the reaction [[the compound affects creatinine metabolic process] which results in increased abundance of Creatinine], in Serum (PMID 32081053)
- bisphenol A diglycidyl ether inhibits the reaction [7-hydroxycoumarin inhibits the reaction [[the compound affects creatinine metabolic process] which results in increased abundance of Creatinine]], in Serum (PMID 34409680)
- bisphenol A diglycidyl ether inhibits the reaction [stevioside inhibits the reaction [[the compound affects creatinine metabolic process] which results in increased abundance of Creatinine]], in Serum (PMID 32737941)
- diacerein inhibits the reaction [the compound affects creatinine metabolic process], in Serum (PMID 30974099)
- diphenyldiselenide inhibits the reaction [the compound affects creatinine metabolic process], in Plasma (PMID 19484701)
- the compound affects creatinine metabolic process, in Plasma (PMID 19484701)
- the compound affects creatinine metabolic process, in Serum (PMID 30974099, 32081053, 32737941)
- [the compound affects creatinine metabolic process] which results in increased abundance of Creatinine, in Serum (PMID 32081053, 32737941, 34409680)
- stevioside inhibits the reaction [[the compound affects creatinine metabolic process] which results in increased abundance of Creatinine], in Serum (PMID 32737941)
- 7-hydroxycoumarin inhibits the reaction [[the compound results in increased detection of oxidative stress] which results in decreased abundance of Glutathione], in Kidney (PMID 34409680)
- 7-hydroxycoumarin inhibits the reaction [[the compound results in increased detection of oxidative stress] which results in increased abundance of Superoxides], in Kidney (PMID 34409680)
- 7-hydroxycoumarin inhibits the reaction [[the compound results in increased detection of oxidative stress] which results in increased abundance of Thiobarbituric Acid Reactive Substances], in Kidney (PMID 34409680)
- bisphenol A diglycidyl ether inhibits the reaction [7-hydroxycoumarin inhibits the reaction [[the compound results in increased detection of oxidative stress] which results in decreased abundance of Glutathione]], in Kidney (PMID 34409680)
- bisphenol A diglycidyl ether inhibits the reaction [7-hydroxycoumarin inhibits the reaction [[the compound results in increased detection of oxidative stress] which results in increased abundance of Superoxides]], in Kidney (PMID 34409680)
- bisphenol A diglycidyl ether inhibits the reaction [7-hydroxycoumarin inhibits the reaction [[the compound results in increased detection of oxidative stress] which results in increased abundance of Thiobarbituric Acid Reactive Substances]], in Kidney (PMID 34409680)
- bisphenol A diglycidyl ether inhibits the reaction [stevioside inhibits the reaction [[the compound results in increased detection of oxidative stress] which results in decreased abundance of Glutathione]], in Kidney (PMID 32737941)
- bisphenol A diglycidyl ether inhibits the reaction [stevioside inhibits the reaction [[the compound results in increased detection of oxidative stress] which results in increased abundance of Superoxides]], in Kidney (PMID 32737941)
- bisphenol A diglycidyl ether inhibits the reaction [stevioside inhibits the reaction [[the compound results in increased detection of oxidative stress] which results in increased abundance of Thiobarbituric Acid Reactive Substances]], in Kidney (PMID 32737941)
- the compound results in increased detection of oxidative stress, in Kidney (PMID 32737941, 34409680)
- [the compound results in increased detection of oxidative stress] which results in decreased abundance of Glutathione, in Kidney (PMID 32737941, 34409680)
- [the compound results in increased detection of oxidative stress] which results in increased abundance of Superoxides, in Kidney (PMID 32737941, 34409680)
- [the compound results in increased detection of oxidative stress] which results in increased abundance of Thiobarbituric Acid Reactive Substances, in Kidney (PMID 32737941, 34409680)
- stevioside inhibits the reaction [[the compound results in increased detection of oxidative stress] which results in decreased abundance of Glutathione], in Kidney (PMID 32737941)
- stevioside inhibits the reaction [[the compound results in increased detection of oxidative stress] which results in increased abundance of Superoxides], in Kidney (PMID 32737941)
- stevioside inhibits the reaction [[the compound results in increased detection of oxidative stress] which results in increased abundance of Thiobarbituric Acid Reactive Substances], in Kidney (PMID 32737941)
- Carnitine inhibits the reaction [Iohexol promotes the reaction [the compound results in decreased glutathione biosynthetic process]], in Kidney (PMID 26562095)
- the compound results in decreased glutathione biosynthetic process, in Kidney (PMID 26562095)
- Iohexol promotes the reaction [the compound results in decreased glutathione biosynthetic process], in Kidney (PMID 26562095)
- 7-hydroxycoumarin inhibits the reaction [[the compound affects glutathione metabolic process] which results in decreased abundance of Glutathione], in Kidney (PMID 34409680)
- bisphenol A diglycidyl ether inhibits the reaction [7-hydroxycoumarin inhibits the reaction [[the compound affects glutathione metabolic process] which results in decreased abundance of Glutathione]], in Kidney (PMID 34409680)
- the compound affects glutathione metabolic process, in Kidney (PMID 34409680)
- [the compound affects glutathione metabolic process] which results in decreased abundance of Glutathione, in Kidney (PMID 34409680)
- diphenyldiselenide inhibits the reaction [the compound results in decreased glutathione peroxidase activity], in Kidney (PMID 19484701)
- the compound results in decreased glutathione peroxidase activity, in Kidney (PMID 19484701)
- [[Epinephrine co-treated with Glucose] results in increased glycerol biosynthetic process] which results in increased secretion of the compound, in Adipose Tissue (PMID 11319642)
- [[Epinephrine co-treated with Sodium Glutamate] results in increased glycerol biosynthetic process] which results in increased secretion of the compound, in Adipose Tissue (PMID 11319642)
- [Epinephrine results in increased glycerol biosynthetic process] which results in increased secretion of the compound, in Adipose Tissue (PMID 11319642)
- [Glucose results in decreased glycerol biosynthetic process] which results in decreased secretion of the compound, in Adipose Tissue (PMID 11319642)
- [Amiodarone affects glycerol metabolic process] which results in decreased abundance of the compound, in Liver (PMID 32084307)
- [bisphenol A affects glycerol metabolic process] which results in increased abundance of the compound, in Serum (PMID 35504408)
- [bisphenol A affects glycerol metabolic process] which results in increased abundance of the compound, in Viscera, Adipose Tissue (PMID 35504408)
- [daidzein affects glycerol metabolic process] which results in increased abundance of the compound, in Plasma (PMID 39954026)
- [ershiwuwei shanhu affects glycerol metabolic process] which results in increased abundance of the compound, in Liver (PMID 34517062)
- [Vorinostat affects glycerol metabolic process] which results in decreased abundance of the compound, in Serum (PMID 28084089)
- [[Caffeine co-treated with Ephedrine] results in increased glycerol transmembrane transport] which results in increased secretion of the compound, in Adipocytes, Cells, Cultured (PMID 2307116)
- bisphenol A diglycidyl ether inhibits the reaction [stevioside inhibits the reaction [[the compound affects iron ion homeostasis] which results in increased export of Iron]], in Serum (PMID 32737941)
- the compound affects iron ion homeostasis, in Serum (PMID 32737941)
- [the compound affects iron ion homeostasis] which results in increased export of Iron, in Serum (PMID 32737941)
- stevioside inhibits the reaction [[the compound affects iron ion homeostasis] which results in increased export of Iron], in Serum (PMID 32737941)
- diphenyldiselenide inhibits the reaction [the compound results in decreased L-ascorbic acid biosynthetic process], in Kidney (PMID 19484701)
- the compound results in decreased L-ascorbic acid biosynthetic process, in Kidney (PMID 19484701)
- 7-hydroxycoumarin inhibits the reaction [[the compound affects lipid catabolic process] which results in increased abundance of Thiobarbituric Acid Reactive Substances], in Kidney (PMID 34409680)
- bisphenol A diglycidyl ether inhibits the reaction [7-hydroxycoumarin inhibits the reaction [[the compound affects lipid catabolic process] which results in increased abundance of Thiobarbituric Acid Reactive Substances]], in Kidney (PMID 34409680)
- Carnitine inhibits the reaction [Iohexol promotes the reaction [the compound results in increased lipid catabolic process]], in Kidney (PMID 26562095)
- diacerein inhibits the reaction [the compound results in increased lipid catabolic process], in Kidney (PMID 30974099)
- the compound affects lipid catabolic process, in Kidney (PMID 34409680)
- [the compound affects lipid catabolic process] which results in increased abundance of Thiobarbituric Acid Reactive Substances, in Kidney (PMID 34409680)
- the compound results in increased lipid catabolic process, in Kidney (PMID 26562095, 27329933, 30974099)
- Iohexol promotes the reaction [the compound results in increased lipid catabolic process], in Kidney (PMID 26562095)
- Pentoxifylline inhibits the reaction [the compound results in increased lipid catabolic process], in Kidney (PMID 36690085)
- Thiamine inhibits the reaction [the compound results in increased lipid catabolic process], in Kidney (PMID 36690085)
- the compound results in increased mucus secretion, in Lung, Epithelium (PMID 29215731)
- the compound results in increased necrotic cell death, in Kidney Cortex (PMID 26562095)
- the compound results in increased necrotic cell death, in Kidney Medulla (PMID 26562095)
- the compound results in increased necrotic cell death, in Kidney Tubules, Proximal (PMID 26562095)
- the compound results in increased necrotic cell death, in Kidney Tubules (PMID 32737941)
- [Dietary Fats results in increased negative regulation of triglyceride catabolic process] which results in decreased abundance of the compound, in Intra-Abdominal Fat, Adipocytes, White (PMID 28572628)
- bisphenol A diglycidyl ether inhibits the reaction [stevioside inhibits the reaction [[the compound affects potassium ion homeostasis] which results in increased abundance of Potassium]], in Serum (PMID 32737941)
- the compound affects potassium ion homeostasis, in Serum (PMID 32737941)
- [the compound affects potassium ion homeostasis] which results in increased abundance of Potassium, in Serum (PMID 32737941)
- stevioside inhibits the reaction [[the compound affects potassium ion homeostasis] which results in increased abundance of Potassium], in Serum (PMID 32737941)
- the compound results in increased protein oxidation, in Kidney (PMID 27329933)
- MB protein inhibits the reaction [the compound results in increased protein oxidation], in Kidney (PMID 27329933)
- 7-hydroxycoumarin inhibits the reaction [[the compound affects superoxide anion generation] which results in increased abundance of Superoxides], in Kidney (PMID 34409680)
- bisphenol A diglycidyl ether inhibits the reaction [7-hydroxycoumarin inhibits the reaction [[the compound affects superoxide anion generation] which results in increased abundance of Superoxides]], in Kidney (PMID 34409680)
- the compound affects superoxide anion generation, in Kidney (PMID 34409680)
- [the compound affects superoxide anion generation] which results in increased abundance of Superoxides, in Kidney (PMID 34409680)
- Carnitine inhibits the reaction [Iohexol promotes the reaction [the compound results in decreased superoxide dismutase activity]], in Kidney (PMID 26562095)
- the compound results in decreased superoxide dismutase activity, in Kidney (PMID 26562095)
- Iohexol promotes the reaction [the compound results in decreased superoxide dismutase activity], in Kidney (PMID 26562095)
- diacerein inhibits the reaction [the compound results in increased urea cycle], in Serum (PMID 30974099)
- the compound results in increased urea cycle, in Serum (PMID 30974099)
- 7-hydroxycoumarin inhibits the reaction [[the compound affects urea metabolic process] which results in increased abundance of Urea], in Serum (PMID 34409680)
- beta-amyrin inhibits the reaction [[the compound affects urea metabolic process] which results in increased abundance of Urea], in Serum (PMID 32081053)
- bisphenol A diglycidyl ether inhibits the reaction [7-hydroxycoumarin inhibits the reaction [[the compound affects urea metabolic process] which results in increased abundance of Urea]], in Serum (PMID 34409680)
- bisphenol A diglycidyl ether inhibits the reaction [stevioside inhibits the reaction [[the compound affects urea metabolic process] which results in increased abundance of Urea]], in Serum (PMID 32737941)
- the compound affects urea metabolic process, in Serum (PMID 32081053, 32737941, 34409680)
- [the compound affects urea metabolic process] which results in increased abundance of Urea, in Serum (PMID 32081053, 32737941, 34409680)
- stevioside inhibits the reaction [[the compound affects urea metabolic process] which results in increased abundance of Urea], in Serum (PMID 32737941)
- the compound results in increased vacuole organization, in Kidney, Cells (PMID 19484701)
- the compound results in decreased xenobiotic metabolic process, in Microsomes, Liver (PMID 11091129)
- [the compound results in decreased xenobiotic metabolic process] which results in decreased chemical synthesis of 1-hydroxymethylmidazolam, in Microsomes, Liver (PMID 11091129)
- [the compound results in decreased xenobiotic metabolic process] which results in decreased chemical synthesis of 4-hydroxymidazolam, in Microsomes, Liver (PMID 11091129)
- [the compound results in decreased xenobiotic metabolic process] which results in decreased hydroxylation of Midazolam, in Microsomes, Liver (PMID 11091129)

Compound: Glycerol (MeSH D005990)
